Tricarboxylic acid cycle in Nitrobacter winogradskyi (strain ATCC 25391 / DSM 10237 / CIP 104748 / NCIMB 11846 / Nb-255)

Class: Carbohydrate metabolism

Sub-pathway: succinate from succinyl-CoA (ligase route)
Step 1 of 1: Succinate--CoA ligase [ADP-forming] subunit beta, gene sucC (Nwi_0420), UniProt Q3SVK4, EC 6.2.1.5
  succinyl-CoA + ADP + phosphate => succinate + ATP + CoA [RHEA:17661]
  succinyl-CoA + GDP + phosphate => GTP + succinate + CoA [RHEA:22120]
  Cofactors: Mg(2+)
  Evidence for the pathway: by sequence model
